Protein complexes predicted from mass spectrometry experiments, hu.MAP 3.0, confidence level 1 of 6 (1 is the highest)
Organism: Homo sapiens
Each line gives the genes, then the name.

RAD51, DMC1 -> Complex 02360.1
GPNMB, HEY2 -> Complex 02361.1
SEPTIN4, SEPTIN6, SEPTIN2, SEPTIN7, SEPTIN14, SEPTIN12, SEPTIN1, SEPTIN8, SEPTIN5, CDC42EP4, SEPTIN11, SEPTIN10, SEPTIN3, SEPTIN9 -> Complex 02362.1
OSM, IL6ST -> Complex 02363.1
CST7, ITIH3 -> Complex 02364.1
AKR7A2, AKR7A3 -> Complex 02365.1
ZNG1F, ZNG1A -> Complex 02366.1
MRPS12, MRPL3, MRPS11, MRPS6, TRA2A, MCAT, ZC3H3, NOA1, MRPS24, MRPS26, METTL17, AURKAIP1, ZNF777 -> Complex 02367.1
CYP2A6, RABAC1 -> Complex 02368.1
SLC25A20, MMP26 -> Complex 02369.1
MYL12B, MYL3, IQGAP1, MYL6, IQGAP2 -> Complex 02370.1
ZBTB41, ZBTB47 -> Complex 02371.1
RLF, ZNF280C -> Complex 02372.1
NEMF, PPIL4, CCDC124 -> Complex 02373.1
ERBB3, NRG1, GLOD4 -> Complex 02374.1
KIR2DS2, KIR2DS5, KIR2DS1 -> Complex 02375.1
ESPN, TSLIG3B, DNAI1 -> Complex 02376.1
PLAC9, ZNF114, CUEDC1 -> Complex 02377.1
NDUFA2, NDUFS6 -> Complex 02378.1
METTL3, METTL14 -> Complex 02379.1
VPS13C, LGALS12 -> Complex 02380.1
NAMPT, MAPK15 -> Complex 02381.1
ARL17A, TMEM74 -> Complex 02382.1
FOXE1, PRM3 -> Complex 02383.1
POLB, XRCC1, LIG3, APTX, APLF, PNKP, TDP1 -> Complex 02384.1
GUK1, PCK2, TRMT5, FAHD1, ABHD11 -> Complex 02385.1
USP7, ACTL8, SCML2 -> Complex 02386.1
ARHGEF11, MFSD11, RAP1GDS1, RHOA, XPNPEP1 -> Complex 02387.1
TGFA, SPPL2A -> Complex 02388.1
RASIP1, PPP1R18 -> Complex 02389.1
RLBP1, OR10H1 -> Complex 02390.1
RIOK3, RBM17, SCAF8 -> Complex 02391.1
BMX, USP24 -> Complex 02392.1
ZBTB44, CAMK1G -> Complex 02393.1
OR6C4, ST6GALNAC4 -> Complex 02394.1
P51784, USP4 -> Complex 02395.1
RAD17, CHTF8, RFC4, RFC5, RFC3, CHTF18, ATAD5, DSCC1 -> Complex 02396.1
SUMO4, KNSTRN -> Complex 02397.1
NME4, NME1 -> Complex 02398.1
GTF2E1, GTF2E2, PHPT1 -> Complex 02399.1
